# host glycan degradation locus of uncultured bacterium (PUL0095)

Experimentally studied polysaccharide utilization locus (dbCAN-PUL).
Substrate: host glycan
Direction: degradation
Organism: uncultured bacterium
Genome: LR131281.1, 28-29389
Loci: VDS02568.1-VDS02583.1
Evidence: fosmid library screen, lectin binding assay
PMID: 31275257
CAZyme families: CBM93|GH33,CE3|CE20,GH2,GH20,GH27
Paper: Investigating Host Microbiota Relationships Through Functional Metagenomics. 31275257, Front Microbiol. 2019 Jun 7;10:1286. doi: 10.3389/fmicb.2019.01286. eCollection 2019.

The human Intestinal mucus is formed by glycoproteins, the O- and N-linked glycans which constitute a crucial source of carbon for commensal gut bacteria, especially when deprived of dietary glycans of plant origin. In recent years, a dozen carbohydrate-active enzymes from cultivated mucin degraders have been characterized. But yet, considering the fact that uncultured species predominate in the human gut microbiota, these biochemical data are far from exhaustive. In this study, we used functional metagenomics to identify new metabolic pathways in uncultured bacteria involved in harvesting mucin glycans. First, we performed a high-throughput screening of a fosmid metagenomic library constructed from the ileum mucosa microbiota using chromogenic substrates. The screening resulted in the isolation of 124 clones producing activities crucial in the degradation of human O- and N-glycans, namely sialidases, beta-D-N-acetyl-glucosaminidase, beta-D-N-acetyl-galactosaminidase, and/or beta-D-mannosidase. Thirteen of these clones were selected based on their diversified functional profiles and were further analyzed on a secondary screening. This step consisted of lectin binding assays to demonstrate the ability of the clones to degrade human intestinal mucus. In total, the structural modification of several mucin motifs, sialylated mucin ones in particular, was evidenced for nine clones. Sequencing their metagenomic loci highlighted complex catabolic pathways involving the complementary functions of glycan sensing, transport, hydrolysis, deacetylation, and deamination, which were sometimes associated with amino acid metabolism machinery. These loci are assigned to several Bacteroides and Feacalibacterium species highly prevalent and abundant in the gut microbiome and explain the metabolic flexibility of gut bacteria feeding both on dietary and human glycans.

Genes in order:

VDS02567.1, 29-328 (+)
VDS02568.1, 557-3154 (+): transporter, TC 1.B.42.1.8
VDS02569.1, 3244-3906 (-)
VDS02570.1, 4554-7538 (+): transporter, TC 1.B.14.6.1
VDS02576.1, 13195-16422 (+): transporter, TC 1.B.14.6.1
VDS02571.1, 7627-9261 (+)
VDS02572.1, 9341-9775 (+)
VDS02573.1, 9928-11427 (+): CAZyme, GH27
VDS02574.1, 11429-11545 (+)
VDS02575.1, 11521-12405 (-)
VDS02577.1, 16442-17944 (+): transporter, TC 8.A.46.1.4
VDS02578.1, 18134-19717 (+): CAZyme, GH33
VDS02579.1, 19751-21727 (+): CAZyme, GH20
VDS02583.1, 27077-29389 (+): CAZyme, GH20
VDS02580.1, 21753-22394 (+)
VDS02581.1, 22457-24454 (+)
VDS02582.1, 24526-27048 (+): CAZyme, GH2